Curated chemical-gene interactions, Comparative Toxicogenomics Database
Organism: Homo sapiens

The compound results in decreased phosphorylation of protein:
- AKT1 (PMID 28634229)

Interactions in context:
- the compound inhibits the reaction [[Calcium co-treated with Ionomycin] results in increased phosphorylation of AKT1 protein] (PMID 28634229)
- the compound inhibits the reaction [rutacarpine results in increased phosphorylation of AKT1 protein] (PMID 28025122)
- the compound inhibits the reaction [Tetradecanoylphorbol Acetate results in increased phosphorylation of CAMK1 protein] (PMID 20590612)
- the compound inhibits the reaction [rutacarpine results in increased phosphorylation of CAMK2A protein] (PMID 28025122)
- the compound inhibits the reaction [Soot results in increased expression of CAT mRNA] (PMID 33772346)
- [the compound co-treated with Soot] results in increased expression of CCL5 mRNA (PMID 33772346)
- the compound inhibits the reaction [tert-Butylhydroperoxide results in increased secretion of CXCL8 protein] (PMID 17129690)
- the compound inhibits the reaction [STO 609 results in increased activity of CYP1A1 protein] (PMID 18755850)
- the compound inhibits the reaction [Tetrachlorodibenzodioxin results in increased activity of CYP1A1 protein] (PMID 18089838)
- the compound inhibits the reaction [Tetrachlorodibenzodioxin results in increased expression of CYP1A1 mRNA] (PMID 18089838)
- the compound inhibits the reaction [Tetrachlorodibenzodioxin results in increased expression of CYP1A1 protein] (PMID 18089838)
- the compound inhibits the reaction [Soot results in increased expression of DUSP1 mRNA] (PMID 33772346)
- the compound inhibits the reaction [Tetradecanoylphorbol Acetate affects the localization of FOS protein] (PMID 20590612)
- [the compound co-treated with Soot] results in increased expression of GPX2 mRNA (PMID 33772346)
- [the compound co-treated with Soot] results in increased expression of GPX4 mRNA (PMID 33772346)
- the compound inhibits the reaction [Soot results in increased expression of GTF2I mRNA] (PMID 33772346)
- the compound inhibits the reaction [rutacarpine results in increased expression of HMOX1 mRNA] (PMID 28025122)
- the compound inhibits the reaction [Particulate Matter results in increased expression of IL1A mRNA] (PMID 15613243)
- the compound inhibits the reaction [Tetradecanoylphorbol Acetate affects the localization of JUN protein] (PMID 20590612)
- the compound inhibits the reaction [Tetradecanoylphorbol Acetate results in increased phosphorylation of MAPK1 protein] (PMID 20590612)
- the compound inhibits the reaction [Tetradecanoylphorbol Acetate results in increased phosphorylation of MAPK3 protein] (PMID 20590612)
- the compound inhibits the reaction [Pilocarpine results in increased activity of MAPK8 protein] (PMID 19927300)
- the compound inhibits the reaction [Soot results in increased expression of MGST3 mRNA] (PMID 33772346)
- the compound inhibits the reaction [Tetradecanoylphorbol Acetate results in increased activity of MMP9 protein] (PMID 20590612)
- the compound inhibits the reaction [Tetradecanoylphorbol Acetate results in increased secretion of MMP9 protein] (PMID 20590612)
- [the compound co-treated with Soot] results in increased expression of MPO mRNA (PMID 33772346)
- the compound inhibits the reaction [Soot results in increased expression of MPV17 mRNA] (PMID 33772346)
- [the compound co-treated with Soot] results in increased expression of MT3 mRNA (PMID 33772346)
- [the compound co-treated with Soot] results in increased expression of NOS2 mRNA (PMID 33772346)
- the compound inhibits the reaction [puerarin results in increased phosphorylation of NOS3 protein] (PMID 21884717)
- the compound inhibits the reaction [[puerarin results in increased phosphorylation of NOS3 protein] which results in increased abundance of Nitric Oxide] (PMID 21884717)
- the compound inhibits the reaction [Soot results in increased expression of PRDX5 mRNA] (PMID 33772346)
- [the compound co-treated with Soot] results in increased expression of PTGS1 mRNA (PMID 33772346)
- the compound inhibits the reaction [Soot results in increased expression of PXDN mRNA] (PMID 33772346)
- [the compound co-treated with Soot] results in increased expression of SELENOS mRNA (PMID 33772346)
- [the compound co-treated with Soot] results in increased expression of SOD2 mRNA (PMID 33772346)
- the compound inhibits the reaction [Soot results in increased expression of TXNRD2 mRNA] (PMID 33772346)
- the compound inhibits the reaction [Soot results in increased expression of UCP2 mRNA] (PMID 33772346)

Effects on cell and tissue processes:
- the compound inhibits the reaction [Pilocarpine results in increased apoptotic process], in Skin, Fibroblasts (PMID 19927300)
- the compound inhibits the reaction [Tetrachlorodibenzodioxin results in increased apoptotic process], in T-Lymphocytes, Cell Line (PMID 19167453)
- the compound results in increased cell death, in Schwann Cells, Cell Line, Tumor (PMID 21075781)
- the compound results in decreased cell population proliferation, in Schwann Cells, Cell Line, Tumor (PMID 21075781)
- the compound inhibits the reaction [1,2-dioctanoylglycerol results in increased histamine secretion mediated by immunoglobulin], in Basophils (PMID 2437919)
- the compound inhibits the reaction [Calcimycin results in increased histamine secretion mediated by immunoglobulin], in Basophils (PMID 2437919)
- the compound inhibits the reaction [N-Formylmethionine Leucyl-Phenylalanine results in increased histamine secretion mediated by immunoglobulin], in Basophils (PMID 2437919)
- the compound inhibits the reaction [Phorbol Esters results in increased histamine secretion mediated by immunoglobulin], in Basophils (PMID 2437919)
- the compound inhibits the reaction [Soot results in increased positive regulation of reactive oxygen species biosynthetic process], in A549 Cells (PMID 33772346)
- the compound inhibits the reaction [Tetradecanoylphorbol Acetate results in increased reactive oxygen species biosynthetic process], in Endothelial Cells (PMID 10865939)

Compound: W 7 (MeSH C017967)
